MNXR200458: reaction in the MetaNetX namespace

Reaction: dTDP-beta-L-rhamnose (MNXM1106112) + beta-L-Rha-(1->4)-alpha-D-Glc-PP-Und (MNXM1560102) = dTDP (MNXM152) + alpha-L-Rha-(1->3)-beta-L-Rha-(1->4)-alpha-D-Glc-PP-Und (MNXM1560103) + H(+) (MNXM1)
Mass and charge balanced.
Compounds:
- dTDP-beta-L-rhamnose (MNXM1106112; chebi:57510), C16H24N2O15P2, charge -2, SMILES CC1=CN([C@H]2C[C@H](O)[C@@H](COP(=O)([O-])OP(=O)([O-])O[C@H]3O[C@@H](C)[C@H](O)[C@@H](O)[C@H]3O)O2)C(=O)NC1=O
- beta-L-Rha-(1->4)-alpha-D-Glc-PP-Und (MNXM1560102; metacycM:CPD-26534), C67H110O16P2, charge -2, SMILES C/C=C(/C)CC/C=C(/C)CC/C=C(/C)CC/C=C(/C)CC/C=C(/C)CC/C=C(/C)CC/C=C(/C)CC/C=C(/C)CC/C=C(\C)CC/C=C(\C)CC/C=C(\C)COP(=O)([O-])OP(=O)([O-])O[C@H]1O[C@H](CO)[C@@H](O[C@H]2O[C@@H](C)[C@H](O)[C@@H](O)[C@H]2O)[C@H](O)[C@H]1O
- dTDP (MNXM152; chebi:58369), C10H13N2O11P2, charge -3, SMILES CC1=CN([C@H]2C[C@H](O)[C@@H](COP(=O)([O-])OP(=O)([O-])[O-])O2)C(=O)NC1=O
- alpha-L-Rha-(1->3)-beta-L-Rha-(1->4)-alpha-D-Glc-PP-Und (MNXM1560103; metacycM:CPD-26535), C73H120O20P2, charge -2, SMILES C/C=C(/C)CC/C=C(/C)CC/C=C(/C)CC/C=C(/C)CC/C=C(/C)CC/C=C(/C)CC/C=C(/C)CC/C=C(/C)CC/C=C(\C)CC/C=C(\C)CC/C=C(\C)COP(=O)([O-])OP(=O)([O-])O[C@H]1O[C@H](CO)[C@@H](O[C@H]2O[C@@H](C)[C@H](O)[C@@H](O[C@@H]3O[C@@H](C)[C@H](O)[C@@H](O)[C@H]3O)[C@H]2O)[C@H](O)[C@H]1O
- H(+) (MNXM1; mnx:PROTON), H, charge 1, SMILES [H+]
EC numbers: 2.4.1

The same reaction in each source database:
- MetaCyc RXN-23995: dTDP-beta-L-rhamnose + beta-L-Rha-(1->4)-alpha-D-Glc-PP-Und => alpha-L-Rha-(1->3)-beta-L-Rha-(1->4)-alpha-D-Glc-PP-Und + dTDP + H+
